A lipid-related gene of Macaca mulatta (LIPID MAPS Proteome Database).

Summary: a heme protein that may act as an electron transporter [RGD, Feb 2006]

Name of this entry: Cyb5a, cytochrome b5 type A (microsomal) (Macaca mulatta).